Pathway: protein glycosylation
Organism: Campylobacter lari (strain RM2100 / D67 / ATCC BAA-1060)

Class: Protein modification

Member: Undecaprenyl-diphosphooligosaccharide--protein glycotransferase, gene pglB (Cla_1253), UniProt B9KDD4, EC 2.4.99.19
  tritrans,heptacis-undecaprenyl diphosphooligosaccharide + [protein]-L-asparagine = tritrans,heptacis-undecaprenyl diphosphate + a glycoprotein with the oligosaccharide chain attached by N-beta-D-glycosyl linkage to protein L-asparagine. PMID:21677752, PMID:24149797
  Cofactors: Mg(2+), Mn(2+)
  Location: Cell inner membrane; Multi-pass membrane protein
  Evidence for the pathway: curator inference (PMID:23382388)
